Biosynthetic pathway of major lignans and neolignans detected in flax root-derived tissues by RP-HPLC (Reverse Phase High Performance Liquid Chromatography)
Feasible Production of Lignans and Neolignans in Root-Derived In Vitro Cultures of Flax (Linum usitatissimum L.). Sumaira Anjum, et al. Plants (Basel). 2020 Apr;9(4):409. PMC7238537, F1

Biosynthetic pathway of major lignans and neolignans detected in flax root-derived tissues by RP-HPLC (Reverse Phase High Performance Liquid Chromatography). Abbreviations: dirigent protein (DIR); pinoresinol-lariciresinol reductase (PLR); UDP-glucosyltransferase (UGT).
